Curated chemical-gene interactions, Comparative Toxicogenomics Database
Organism: Homo sapiens

Interactions in context:
- [CYP2C19 gene polymorphism affects the metabolism of Carisoprodol] which affects the chemical synthesis of the compound (PMID 12835613)
- [CYP2C19 protein results in increased metabolism of Carisoprodol] which results in increased chemical synthesis of the compound (PMID 22527345)

Compound: Meprobamate (MeSH D008620)
